CALCOCO1 (Homo sapiens): relations recorded in Comparative Toxicogenomics Database
Pathway Commons computed the links between genes from records about chemicals. Many just mean that two genes share a chemical or a treatment in the cited papers.

CALCOCO1 has its expression controlled by PIK3CA [PMID 20453058].
CALCOCO1 has its state changed by AQP7 [PMID 11972053, 32406909]; AQP9 [PMID 11972053, 19341753, 32406909]; AS3MT [PMID 28537708, 32406909]; CTSL [PMID 23968587, 32406909]; GSTO1 [PMID 16930657, 32406909]; PNP [PMID 12928150, 19248796, 32406909]; SLCO1B1 [PMID 16479312, 32406909].
CALCOCO1 is affected by 17beta-estradiol [PMID 23019147, 31614463]; CGP 52608 [PMID 28238834]; Dasatinib [PMID 20579391]; Selenium [PMID 19244175]; acrylamide [PMID 32763439]; aflatoxin B1 [PMID 21641981]; all-trans-retinoic acid [PMID 33167477]; arsenite(3-) [PMID 32406909]; azoxystrobin [PMID 33512557]; benzo[a]pyrene [PMID 27901495]; butanal [PMID 26079696]; cisplatin [PMID 27392435]; clozapine [PMID 36482696]; deguelin [PMID 33512557]; gold molecular entity [PMID 34973136]; leflunomide [PMID 28988120]; ozone [PMID 35430440]; phenethyl isothiocyanate [PMID 26678675]; pyrimidifen [PMID 33512557]; rotenone [PMID 33512557]; silicon dioxide [PMID 25895662]; sunitinib [PMID 31533062]; trichostatin A [PMID 28542535].
CALCOCO1 is in a complex with G3BP1; RORA.